(Ara)1 (Glc)2
KEGG glycan G09734

Properties:
* Mass: 474.4
* Composition: (Ara)1 (Glc)2

Cross-references:
* CCSD
* GlyTouCan: G00029YH
* JCGGDB: JCGG-STR014921
